1,2-didecanoylglycerol
Cavia porcellus, Comparative Toxicogenomics Database, MeSH C044297

Interactions in context:
- PNLIPRP2 protein results in increased metabolism of 1,2-didecanoylglycerol (PMID 9822688)
